MNXR129612: CTP synthase (glutamine hydrolyzing)

Reaction: UTP + L-glutamine + adenosine 5'-[gamma-thio]triphosphate + H2O = CTP + 4 H(+) + ADP + L-glutamate + phosphorothioic O,O,O-acid
Mass and charge balanced.
Compounds:
- UTP (MNXM1101474; chebi:46398), C9H11N2O15P3, charge -4, SMILES O=C1C=CN([C@@H]2O[C@H](COP(=O)([O-])OP(=O)([O-])OP(=O)([O-])[O-])[C@@H](O)[C@H]2O)C(=O)N1
- L-glutamine (MNXM37; chebi:58359), C5H10N2O3, charge 0, SMILES NC(=O)CC[C@H]([NH3+])C(=O)[O-]
- adenosine 5'-[gamma-thio]triphosphate (MNXM735488; chebi:27575), C10H16N5O12P3S, charge 0, SMILES NC1=NC=NC2=C1N=CN2[C@@H]1O[C@H](COP(=O)(O)OP(=O)(O)OP(O)(O)=S)[C@@H](O)[C@H]1O
- H2O (WATER; mnx:WATER), H2O, charge 0, SMILES [H]O[H]
- CTP (MNXM1103718; chebi:37563), C9H12N3O14P3, charge -4, SMILES NC1=NC(=O)N([C@@H]2O[C@H](COP(=O)([O-])OP(=O)([O-])OP(=O)([O-])[O-])[C@@H](O)[C@H]2O)C=C1
- H(+) (MNXM1; mnx:PROTON), H, charge 1, SMILES [H+]
- ADP (MNXM40333; chebi:456216), C10H12N5O10P2, charge -3, SMILES NC1=NC=NC2=C1N=CN2[C@@H]1O[C@H](COP(=O)([O-])OP(=O)([O-])[O-])[C@@H](O)[C@H]1O
- L-glutamate (MNXM741173; chebi:29985), C5H8NO4, charge -1, SMILES [NH3+][C@@H](CCC(=O)[O-])C(=O)[O-]
- phosphorothioic O,O,O-acid (MNXM75189; chebi:46611), H3O3PS, charge 0, SMILES [H]OP(=S)(O[H])O[H]
EC numbers: 6.3.4.2 (CTP synthase (glutamine hydrolyzing))

The same reaction in each source database:
- SABIO-RK 10320: H2O + L-Glutamine + UTP + Adenosine 5-O-(3-thiotriphosphate) = ADP + L-Glutamate + CTP + Thiophosphate
